Targetable nanoparticle BAF312@cRGD-CaP-NP represses tumor growth and angiogenesis by downregulating the S1PR1/P-STAT3/VEGFA axis in triple-negative breast cancer
The targetable nanoparticle BAF312@cRGD-CaP-NP represses tumor growth and angiogenesis by downregulating the S1PR1/P-STAT3/VEGFA axis in triple-negative breast cancer. Ke Gong, et al. J Nanobiotechnology. 2021;19:165. PMC8167992, SF1

The schematic illustration of BAF312@cRGD-CaP-NPs for tumor treatment through downregulating the S1PR1/P-STAT3/VEGFA axis. The BAF312@cRGD-CaP-NPs are gradually accumulated at the tumor sites in vivo via the EPR effect and active targeting mediated by cRGD and then uptaken by tumor cells and tumor blood vessel cells. Next, the nanoparticles release BAF312 in the acidic tumor microenvironment. Finally, BAF312@cRGD-CaP-NPs induce tumor cell apoptosis and destroy tumor blood vessel to maximize their antitumor efficacy through S1PR1/P-STAT3/VEGFA pathway

Automatic matches of the figure's words to Homo sapiens gene names (unchecked): VEGFA, STAT3, S1PR1
